# mannose-1-phosphate guanylyltransferase (Mannose-1-phosphate guanylyltransferase, manC, UniProt P24174)

Organism: Escherichia coli K-12
EC: 2.7.7.13

## Function
Involved in nucleotidyltransferase activity. Involved in the biosynthesis of the capsular polysaccharide colanic acid.

## Reactions catalysed
D-Mannose 1-phosphate + Guanosine triphosphate + Hydrogen Ion => Pyrophosphate + Guanosine diphosphate mannose
α-D-Mannose 1-phosphate + Guanosine triphosphate + Hydrogen Ion => Guanosine diphosphate mannose + Pyrophosphate